Reaction: mercaptoethanol + 4-hydroxyphenylacetaldehyde oxime + O2 + NADPH = S-Mercaptoyl-4-hydroxyphenylacetaldoxime + NADP(+) + 2 H2O
Not balanced or not checked.
Compounds:
- mercaptoethanol (MNXM1093356; chebi:41218), C2H6OS, charge 0, SMILES OCCS
- 4-hydroxyphenylacetaldehyde oxime (MNXM1370907; chebi:15665), C8H9NO2, charge 0, SMILES ON=CCC1=CC=C(O)C=C1
- O2 (MNXM735438; chebi:15379), O2, charge 0, SMILES O=O
- NADPH (MNXM738702; chebi:57783), C21H26N7O17P3, charge -4, SMILES NC(=O)C1=CN([C@@H]2O[C@H](COP(=O)([O-])OP(=O)([O-])OC[C@H]3O[C@@H](N4C=NC5=C4N=CN=C5N)[C@H](OP(=O)([O-])[O-])[C@@H]3O)[C@@H](O)[C@H]2O)C=CC1
- S-Mercaptoyl-4-hydroxyphenylacetaldoxime (MNXM1099922; sabiorkM:30483)
- NADP(+) (MNXM5; chebi:58349), C21H25N7O17P3, charge -3, SMILES NC(=O)C1=CC=C[N+]([C@@H]2O[C@H](COP(=O)([O-])OP(=O)([O-])OC[C@H]3O[C@@H](N4C=NC5=C4N=CN=C5N)[C@H](OP(=O)([O-])[O-])[C@@H]3O)[C@@H](O)[C@H]2O)=C1
- H2O (WATER; mnx:WATER), H2O, charge 0, SMILES [H]O[H]

The same reaction in each source database:
- SABIO-RK: H+ + NADPH + O2 + 2-Mercaptoethanol + 4-Hydroxyphenylacetaldoxime = 2 H2O + NADP+ + S-Mercaptoyl-4-hydroxyphenylacetaldoxime

Names: (methylsulfanyl)alkanaldoxime N-monooxygenase; aromatic aldoxime N-monooxygenase
EC numbers: 1.14.14.43 ((methylsulfanyl)alkanaldoxime N-monooxygenase); 1.14.14.45 (aromatic aldoxime N-monooxygenase)
Source identifiers: SABIO-RK 14617
MetaNetX MNXR172457
